Compound: Trichloroethanol glucuronide
KEGG compound C14869
Also called: Urochloralic acid; 2,2,2-Trichloroethyl beta-D-glucopyranosiduronic acid

Properties:
Formula: C8H11Cl3O7
Exact mass: 323.9570
Mol weight: 325.52

Reactions:
Trichloroethanol + UDP-glucuronate <=> Trichloroethanol glucuronide + UDP (R07106, EC 2.4.1.17)

Pathways:
Metabolism of xenobiotics by cytochrome P450 (map00980)

Cross-references:
CAS: 97-25-6
PubChem: 17395867
ChEBI: 35021
J-GLOBAL: J4.728G
